how progesterone initiates the oocyte maturation
Signed pathway graph from BioCarta. Organism: Homo sapiens.
Genes (10): ADCY1, CAP1, CDC25C, GNAS, HRAS, MAPK1, MAPK3, MYT1, PGR, SRC

- crinone (tn) activates or gives rise to (+) crinone (tn)
- GTP activates or gives rise to (+) HRAS; GDP
- HRAS activates or gives rise to (+) ADCY1; HRAS; GDP
- ADCY1 activates or gives rise to (+) cAMP; CAP1
- progesterone/mPR/G-beta/G-gamma/G-alpha-I is a complex of mPR/G-alpha-S/G-beta/G-gamma/G-alpha-I, crinone (tn)
- progesterone/mPR/G-beta/G-gamma/G-alpha-I inhibits (-) GDP
- GNAS is released or formed from mPR/G-alpha-S/G-beta/G-gamma/G-alpha-I, crinone (tn)
- ATP activates or gives rise to (+) cAMP
- cAMP activates or gives rise to (+) PKA
- PKA inhibits (-) MAPK3; CDC25C
- CDC25C activates or gives rise to (+) CDC2/cyclin B
- progesterone/iPR is a complex of PGR, crinone (tn)
- progesterone/iPR/SRC is a complex of SRC, progesterone/iPR
- progesterone/iPR/SRC activates or gives rise to (+) MAPK3
- MAPK1 activates or gives rise to (+) MYT1/pin1; MAPK1; MAPK3
- MAPK3 activates or gives rise to (+) MAPK1; MYT1/pin1
- MYT1/pin1 activates or gives rise to (+) CDC2/cyclin B
- CDC2/cyclin B promotes (+) oocyte maturation (process)